Organism: Homo sapiens

Regulation collected from pathway and interaction resources:
1. Binding partners, no direction known: SGTB [HuRI, IntAct; PMID 21516116, 32296183]; UBQLN1 [HPRD, HuRI, IntAct, SPIKE; PMID 16189514, 16713569, 21516116, 25416956, 31515488, 32296183]; UBQLN4 [HPRD, SPIKE; PMID 16713569]

Intercellular roles and location: ecm, ecm regulator, secreted

Target: SERPINI2
Identifier: O75830
Protein name: Serpin I2